Reaction: a dipeptidyl-peptidase II substrate + H2O = 2 H(+) + C-terminal proteinogenic amino-acid residue + a dipeptide
Mass and charge balanced.
Compounds:
- a dipeptidyl-peptidase II substrate (MNXM1089730; metacycM:Dipeptidyl-Peptidase-II-Substrates), C6H8N3O4*4, charge 1, SMILES [*]OC(=O)[C@H]([*])NC(=O)[C@H]([*])NC(=O)[C@H]([*])[NH3+]
- H2O (WATER; mnx:WATER), H2O, charge 0, SMILES [H]O[H]
- H(+) (MNXM1; mnx:PROTON), H, charge 1, SMILES [H+]
- C-terminal proteinogenic amino-acid residue (MNXM729060; chebi:90782), C2H2NO2*2, charge -1, SMILES [*]N[C@@H]([*])C(=O)[O-]
- a dipeptide (MNXM729062; metacycM:DIPEPTIDES), C4H6N2O3*2, charge 0, SMILES [*]C([NH3+])C(=O)NC([*])C(=O)[O-]

The same reaction in each source database:
- MetaCyc: a dipeptidyl-peptidase II substrate + H2O => a dipeptide + a peptide + 2 H+

Names: dipeptidyl-peptidase II
EC numbers: 3.4.14.2 (dipeptidyl-peptidase II)
Source identifiers: MetaCyc 3.4.14.2-RXN
MetaNetX MNXR151119
